Text mining of the figure suggests these Homo sapiens genes: ATP8A2, NPC1, WDTC1, GBA1, GBA1LP, SLC17A5

Caption: DEG expression in lysosomal signaling pathway
Paper: Perfluorobutane Sulfonate (PFOS) Accumulation in Tissues of Cherax quadricarinatus and Its Toxicity Mechanism. Shuang Hong, et al. Toxics. 2025 Apr;13(4). PMC12031115, F5
Pathway figure: Perfluorobutane Sulfonate (PFOS) Accumulation in Tissues of Cherax quadricarinatus and Its Toxicity Mechanism
